OPI1, Opi1p (Saccharomyces cerevisiae S288c)

Lipid-related gene in the LIPID MAPS Proteome Database (LMP007155). Gene ID 856366. UniProt P21957.

Synonyms: -
Function: Negative regulator of the transcriptional complex INO2- INO4 in response to phospholipid precursor availability. When precursors become limiting, OPI1 is retained at the endoplasmic reticulum (ER) and INO2-INO4 activates INO1 and other genes required for phospholipid biosynthesis, whereas abundant precursor availability results in targeting of OPI1 to the nucleus to repress transcription of these genes. Binds directly to phosphatidic acid, which is required for ER targeting and may act as sensing mechanism for precursor availability, as phosphatidic acid becomes rapidly depleted upon phospholipid biosynthesis
Function: Negative regulator of the transcriptional complex INO2- INO4 in response to phospholipid precursor availability. When precursors become limiting, OPI1 is retained at the endoplasmic reticulum (ER) and INO2-INO4 activates INO1 and other genes required for phospholipid biosynthesis, whereas abundant precursor availability results in targeting of OPI1 to the nucleus to repress transcription of these genes. Binds directly to phosphatidic acid, which is required for ER targeting and may act as sensing mechanism for precursor availability, as phosphatidic acid becomes rapidly depleted upon phospholipid biosynthesis. {ECO:0000269 PubMed:15192221}.
Subcellular Location: Endoplasmic reticulum. Nucleus. Note=Maintained at the endoplasmic reticulum by SCS2. In response to elevated inositol levels.
Subunit: Interacts with SCS2. {ECO:0000269 PubMed:12727870, ECO:0000269 PubMed:15455074}.
GO function: DNA binding (IEA); transcription corepressor activity (IPI)
GO process: endoplasmic reticulum unfolded protein response (IMP); negative regulation of transcription from RNA polymerase II promoter (IMP); phospholipid biosynthetic process (IMP); positive regulation of transcription from RNA polymerase II promoter (IMP); transcription, DNA-templated (IEA)
GO component: endoplasmic reticulum (IDA); nuclear envelope (IDA); nuclear membrane (IDA); nucleoplasm (IDA); nucleus (IDA)
Domains: TF_Opi1